MAB21L1: pathway-derived functional interactions
Reactome functional interaction network. Organism: Homo sapiens.

MAB21L1 is acted on by [expression control] POU5F1.